The Dicarboxylate/Amino Acid:Cation (Na+ or H+) Symporter (DAACS) Family (TC 2.A.23)
============================================================

Transporter Classification Database family. Class 2: Electrochemical Potential-driven Transporters; subclass 2.A: Porters (uniporters, symporters, antiporters). 32 transport systems.

2.A.23.1.1  Glutamate/aspartate:H+ symporter, GltP or GltT; has 8 TMSs with 2 re-entrant loops as for GltPh (TC# 2.A.23.1.5). GltP residues involved in substrate binding and transport have been identified, especially in transmembrane helices VII and VIII (Rahman et al. 2016).
  Example: GltP of E. coli [Bacteria]
  Substrates: glutamate(2-), aspartate(2-)
  Protein: gltP (P21345) - Glutamate/aspartate-proton symporter GltP - Escherichia coli (strain K12) - 10 TMS - Cell inner membrane / Multi-pass membrane protein
  PMIDs: 1971622, 1551855, 8265357, 9278503, 16738553, 15919996
  Pfam: PF00375

2.A.23.1.2  Glutamate/aspartate:Na+ + H+ symporter of 421 aas and 10 - 12 TMSs. By inferring ancestral prokaryotic transporter sequences during a change in the ion-coupling mechanism, Reddy et al. 2025 found an evolutionary transition from sodium-dependent to independent substrate binding and transport. Structural and functional experiments on ancestral transporters suggested that the transition involved allosteric mutations, rendering sodium binding dispensable without affecting the ion-binding sites.
  Example: GltT of Bacillus stearothermophilus [Bacteria]
  Substrates: sodium(1+), hydron, glutamate(2-), aspartate(2-)
  Protein: gltT (P24943) - Proton/sodium-glutamate symport protein - Geobacillus stearothermophilus (Bacillus stearothermophilus) - 11 TMS - Cell membrane / Multi-pass membrane protein
  PMIDs: 1359385, 8596452, 8634258, 14596613
  Pfam: PF00375

2.A.23.1.3  C4-dicarboxylate transporter (substrates: fumarate, D- and L-malate, succinate, succinamide, orotate, iticonate, mesaconate). This protein is 85% identical to the Sinorhizobium melitoti ortholog, mutants of which have an alterred substrate specificity and inability to support N2 fixing symbiosis (Yurgel and Kahn 2005).
  Example: DctA of Rhizobium leguminosarum [Bacteria]
  Substrates: mesaconate(2-), itaconate(2-), malate(2-), fumarate(2-), orotate
  Protein: dctA (Q01857) - C4-dicarboxylate transport protein - Rhizobium leguminosarum - 11 TMS - Cell inner membrane / Multi-pass membrane protein
  Pfam: PF00375

2.A.23.1.4  The L-cystine/L-selenocystine:H+ symporter, TcyP (YhcL) (Burguière et al., 2004)
  Example: TcyP (YhcL) of Bacillus subtilis (P54596) [Bacteria]
  Substrates: hydron, cystine, selenocystine
  Protein: tcyP (P54596) - L-cystine uptake protein TcyP - Bacillus subtilis (strain 168) - 11 TMS - Cell membrane / Multi-pass membrane protein
  PMIDs: 8969498, 9384377, 12193636, 15262924
  Pfam: PF00375

2.A.23.1.5  Archaeal aspartate transporter, Gltph (GltPh) (3-D structure known; 3V8F and 3V8G) (Boudker et al., 2007; Yernool et al., 2004). Cotransports aspartate with 2 Na+ (Ryan et al., 2009) or 3 Na+ (Groeneveld and Slotboom, 2010) or 1Na+ plus 1 H+ plus 1 K+ (Machtens et al. 2015). Reyes et al. (2009) have solved the structure of the inward facing state by cysteine crosslinking. The loop between TMSs 3 and 4 plays an essential role in transport (Compton et al., 2010). Gltph shows opposite movement of the external gate upon binding cotransported sodium compared with substrate (Focke et al., 2011). The transport pathway and the conformational changes involved have been suggested based on modeling studies (Stolzenberg et al. 2012; Wang et al. 2018). Individual transport domains may alternate between periods of quiescence and periods of rapid transitions. The switch to the dynamic mode may be due to separation of the transport domain from the trimeric scaffold which precedes domain movements across the bilayer (Akyuz et al. 2013). This spontaneous dislodging of the substrate-loaded transport domain is approximately 100-fold slower than subsequent transmembrane movements and may be rate determining in the transport cycle. Interactions between the transporter and specific lipids in artificial membranes have revealed effects on activity, and mechanisms have been proposed (McIlwain et al. 2015). The system can also function as an anion channel (Machtens et al. 2015). Millisecond dynamics have been described (Matin et al. 2020).
  Example: Gltph of Pyrococcus horikoshii (LXFHA) [Archaea]
  Substrates: anion, glutamate(2-), aspartate(2-)
  Protein: PH1295 (O59010) - Sodium-aspartate symporter Glt(Ph) - Pyrococcus horikoshii (strain ATCC 700860 / DSM 12428 / JCM 9974 / NBRC 100139 / OT-3) - 9 TMS - Cell membrane / Multi-pass membrane protein
  Structures: 1XFH, 2NWL, 2NWW, 2NWX, 3KBC, 3V8F, 3V8G, 4IZM, 4OYE, 4OYF, 4OYG, 4P19, 4P1A, 4P3J, 4P6H, 4X2S, 5CFY, 6BAT, 6BAU, 6BAV, 6BMI, 6CTF, 6UWF, 6UWL
  PMIDs: 9679194, 15483603
  Pfam: PF00375

2.A.23.1.6  The dicarboxylate (succinate, fumarate, malate and oxaloacetate):H+ symporter, DctA (probably 3H+ are transported per succinate taken up (Groeneveld et al., 2010).
  Example: DctA of Bacillus subtilis (P96603) [Bacteria]
  Substrates: hydron, oxaloacetate(2-), malate(2-), succinate(2-), fumarate(2-)
  Protein: dctA (P96603) - C4-dicarboxylate transport protein - Bacillus subtilis (strain 168) - 10 TMS - Cell membrane / Multi-pass membrane protein
  PMIDs: 9384377, 10708364
  Pfam: PF00375

2.A.23.1.7  Aerobic dicarboxylate transporter, DctA. Interacts with the DcuS sensor kinase (Witan et al., 2012). The interaction of DctA with DcuS has been studied extensively and reviewed (Unden et al. 2016).
  Example: DctA of E. coli (P0A830) [Bacteria]
  Substrates: dicarboxylic acid dianion
  Protein: dctA (P0A830) - Aerobic C4-dicarboxylate transport protein - Escherichia coli (strain K12) - 10 TMS - Cell inner membrane / Multi-pass membrane protein
  PMIDs: 8041620, 9278503, 16738553, 10482502, 15919996, 17088549
  Pfam: PF00375

2.A.23.1.8  Cystine transporter, YdjN, of 463 aas. Also transports L-selenaproline (L-selenazolidine-4-carboxylic acid) and L-selenocystine, both toxic analogues that inhibit growth of urinary tract pathogenic E. coli (Deutch et al. 2014).
  Example: YdjN of E. coli [Proteobacteria]
  Substrates: cystine
  Protein: tcyP (P77529) - L-cystine transporter TcyP - Escherichia coli (strain K12) - 10 TMS - Cell membrane / Multi-pass membrane protein

2.A.23.1.9  Fumarate:H+ symporter of 442 aas and 14 established TMSs, DctA. Responsible for the transport of dicarboxylates such as succinate, fumarate, and malate. The 3-d structure has been solved (Geertsma et al. 2015). It reveals an inward facing transmembrane domain of two 7 TMS intertwined inverted repeats similar to that of UraA as well as a STAS domain (Geertsma et al. 2015).
  Example: Fumarate transporter of Deinococcus geothermalis
  Substrates: hydron, malate(2-), succinate(2-), fumarate(2-)
  Protein: dctA (Q1J1H5) - C4-dicarboxylate transport protein - Deinococcus geothermalis (strain DSM 11300 / CIP 105573 / AG-3a) - 8 TMS - Cell membrane / Multi-pass membrane protein

2.A.23.1.10  Organic acid uptake porter, DctA of 444 aas and 8 - 10 putative TMSs. Based on mutant analyses, it may transport succinate, benzoate, acetate, fumarate and malate (Nam et al. 2003). A dctA mutant colonized tobacco roots to a lesser extent than the wild-type during early seedling development. Colonization by the dctA mutant, as compared to the wild type, also reduced the level of systemically induced resistance against the soft rot pathogen Erwinia carotovora SCC1 (Nam et al. 2006).
  Example: DctA of Pseudomonas chlororaphis (Pseudomonas aureofaciens)
  Substrates: malate(2-), succinate(2-), fumarate(2-), acetate, benzoate, organic acid
  Protein: dctA (Q848I3) - C4-dicarboxylate transport protein - Pseudomonas chlororaphis (Pseudomonas aureofaciens) - 8 TMS - Cell inner membrane / Multi-pass membrane protein

2.A.23.1.11  Dicarboxylate transporter, DctA of 458 aas and 10 TMSs. Transports L-aspartate, succinate and fumarate. Functions under high oxygen conditions although constitutively synthesized (Wösten et al. 2017).
  Example: DctA of Campylobacter jejuni
  Substrates: succinate(2-), fumarate(2-), aspartate(2-)
  Protein: dctA (Q0P964) - Putative C4-dicarboxylate transport protein - Campylobacter jejuni subsp. jejuni serotype O:2 (strain ATCC 700819 / NCTC 11168) - 10 TMS

2.A.23.1.12  DAACS family amino acid uptake system, All0342, possibly an acidic amino acid transporter, that also catalyzes amino acid efflux (including γ-amino isobutyrate) by a passive mechanism (Pernil et al. 2015).
  Example: All0342 of Anabaena (Nostoc) strain PCC7120
  Substrates: amino acid
  Protein: Q8YZW3 - Proton/sodium-glutamate symport protein - Nostoc sp. (strain PCC 7120 / SAG 25.82 / UTEX 2576) - 10 TMS

2.A.23.1.13  Serine/threonine:Na+ symporter, SstT
  Example: SstT (YgjU) of E. coli (P0AGE4) [Bacteria]
  Protein: sstT (P0AGE4) - Serine/threonine transporter SstT - Escherichia coli (strain K12) - 9 TMS - Cell inner membrane / Multi-pass membrane protein
  PMIDs: 9278503, 16738553, 12097162, 9852024, 15919996
  Pfam: PF00375

2.A.23.1.14  Sodium:glutamate cotransporter (symporter), Glt, of 430 aas and probably 9 TMSs in a 3 + 3 + 3 TMS arrangement. Several 3-d structures are known (Jensen et al. 2013). The binding and transport of L- and D-aspartate have been studied, revealing that both the L- and D-aspartate bound GltTk structures with only minor rearrangements in the structure of the binding site (Arkhipova et al. 2019). A conserved methionine residue plays a role in the ion symport process, apparently by influencing the specific kinetics in the binding reaction, which, while influential for the turnover rate, does not fundamentally explain the ion-coupling mechanism (Zhou et al. 2021). The 3-d structure is available (PDB # 6XWO). It has a covalent trimeric transporter structure with an interconnecting rigid scafford domain (trimerization domain) on the inside. This seems to be a unique structure for a transporter (Colucci et al. 2023). The structure of the P208R mutant is also known (Colucci et al. 2023).
  Example: Glt of Thermococcus (Pyrococcus) kodakarensis
  Substrates: sodium(1+), hydron, anion, glutamate(2-), D-aspartate(2-), L-aspartate(1-)
  Protein: Q5JID0 - Proton/glutamate symporter, SDF family - Thermococcus kodakarensis (strain ATCC BAA-918 / JCM 12380 / KOD1) - 9 TMS - Membrane / Multi-pass membrane protein

2.A.23.1.15  Glutamate:Na+ symporter, Glt, of 425 aas and 10 TMSs. Pyrococcus horikoshii amino acid transporter GltPh revealed, like other channels and transporters, activity mode switching, previously termed wanderlust kinetics (Jiang et al. 2024). Structural states were attributed to a functional timeline, allowing six structures to be solved from a single molecule, and an inward-facing state, IFSopen-1, to be determined as a kinetic dead-end in the conformational landscape (Jiang et al. 2024).
  Example: Glt of Pyrococcus horikoshii
  Substrates: sodium(1+), glutamate(2-)
  Protein: 3KBC_A - A Chain A, 425aa long hypothetical proton glutamate symport protein - Pyrococcus horikoshii - 10 TMS

2.A.23.2.1  Glutamate/aspartate:Na+ symporter, GLAST or EAAT1, Structural rearrangements have been probed by Leighton et al., 2006). EAAT1 interacts directly with the Na+, K+-ATPase (TC #3.A.3.1) (Rose et al., 2009). CEAT1 couples glutamate uptake to the symport of 3 Na+ and 1 H+ followed by the antiport of 1 K+. It can function as an uncoupled anion, water and/or urea channel (Vandenberg et al., 2011). Large collective motions regulate the functional properties of EAAT1 trimers (Jiang et al., 2011). The reentrant helical hairpin loop, HP1, functions during the transport cycle as the proposed internal gate. HP1 is packed against transmembrane domain, TMS 2 and TMS5 in its closed state, and two residues located in TM2 and HP2 of EAAT1 are in close proximity (Zhang et al. 2014). In EAAT1, R388 is a critical element for the structural coupling between the substrate translocation and the gating mechanisms of the EAAT-associated anion channel, and conversion to E or D creates a constitutively open anion channel (Torres-Salazar et al. 2015).
  Example: Glutamate/aspartate permease (excitatory amino acid transporter-1, EAAT1) of Rattus norvegicus [Mammals]
  Substrates: sodium(1+), potassium(1+), hydron, glutamate(2-), aspartate(2-)
  Protein: Slc1a3 (P24942) - Excitatory amino acid transporter 1 - Rattus norvegicus (Rat) - 10 TMS - Membrane / Multi-pass membrane protein
  PMIDs: 1279699, 8387171, 11086157, 8521863, 7527019
  Pfam: PF00375

2.A.23.2.2  Glutamate/aspartate:Na+ symporter, GLT1; GLUT-R; EAAT2. Interacts directly with the Na+, K+-ATPase (TC #3.A.3.1) (Rose et al., 2009). Cotransports glutamic acid with three Na+ followed by countertransport of K+ (Teichman et al., 2009). The C-terminal 74aa domain regulates transport activity (Leinenweber et al., 2011). Hippocampal glutamate transporter 1 (GLT-1) levels parallel memory training (Heo et al., 2011). GLT-1 is regulated by MAGI-1 (Zou et al., 2011). Venom from the spider Parawixia bistriata and a purified compound (Parawixin1) stimulate EAAT2 activity and protect retinal tissue from ischemic damage (Mortensen et al. 2015). Determinants of this stimulation are at the interface of the trimerization and substrate transport domains ((Mortensen et al. 2015). TMS4 of GLT-1 undergoes a complex conformational shift during substrate translocation (Rong et al. 2016). Both reentrant loops determine the cation specificity (Silverstein et al. 2018). A tight spatial and functional relationship between the DAT/GLT-1 transporters and the Kv7.2/7.3 potassium channel immediately readjusts the membrane potential of the neuron, probably to limit the neurotransmitter-mediated neuronal depolarization (Bartolomé-Martín et al. 2019). The adenosine A2A receptor and glial glutamate transporter GLT-1 are synergistic targets to reduce brain hyperexcitability after traumatic brain injury in mice (Alves et al. 2025).
  Example: Glutamate permease (excitatory amino acid transporter-2, EAAT2) of Rattus norvegicus [Mammals]
  Substrates: sodium(1+), potassium(1+), glutamate(2-), aspartate(2-)
  Protein: Slc1a2 (P31596) - Excitatory amino acid transporter 2 - Rattus norvegicus (Rat) - 9 TMS - Membrane / Multi-pass membrane protein
  PMIDs: 1448170, 8099882, 11068035, 7913472, 11860269
  Pfam: PF00375

2.A.23.2.3  Glutamate/aspartate/cysteine:Na+ symporter, EAAC1; EAAT3, SLC1A1 (Li+ can replace Na+; EAAC1 also mediates glutamate-independent anion conductance.) Cotransports glutamic acid with three Na+ followed by countertransport of K+(Teichman et al., 2009). The 50 residue 4B-4C loop (following TMS4) binds Na+ (Koch et al., 2007). (The dicarboxylic aminoaciduria protein in humans; NP_004161; Bröer, 2008a; 2008b). Neutralizing aspartate 83 modifies substrate translocation (Hotzy et al., 2012). An SLC1A1 deletion segregates with schizophrenia and bipolar schizoaffective disorder in a 5-generation family (Myles-Worsley et al. 2013). Thr101 in TMS3 is essential for Na+ binding (Tao et al. 2010). Klotho, a 1012 aa protein with N- and C-terminal TMSs, is a regulator of the excitatory amino acid transporters EAAT3 and EAAT4 (Almilaji et al. 2013). The 3 Na+ binding sites in SLC1A porters have been identified, and both reentrant loops determine cation selectivity (Silverstein et al. 2018). L-cysteine binds to EAAT3 in thiolate form, and EAAT3 recognizes different substrates by fine-tuning local conformations of the coordinating residues. Using purified human EAAT3, R2-hydroxyglutarate (R-2HG) binding or transport could not be observed. Imaging of EAAT3 bound to L-cysteine revealed several conformational states, including an outward-facing state with a semi-open gate and a disrupted sodium-binding site. These structures demonstrate that the full gate closure, coupled with the binding of the last sodium ion, occurs after substrate binding (Qiu and Boudker 2025). Furthermore, different substrates affect how the transporter distributes between a fully outward-facing conformation and intermediate occluded states on a path to the inward-facing conformation, suggesting that translocation rates are substrate-dependent. Two SLC1A1-selective BIA derivatives, PBJ1 and PBJ2, with enhanced cytotoxicity, result from the inhibition of SLC1A1-dependent aspartate, glutamate, and cysteine metabolic pathways (Koochaki et al. 2025).
  Example: SLC1A1 of Homo sapiens [Animals]
  Substrates: lithium(1+), sodium(1+), potassium(1+), glutamate(2-), aspartate(2-), cysteine
  Protein: SLC1A1 (P43005) - Excitatory amino acid transporter 3 - Homo sapiens (Human) - 9 TMS - Membrane / Multi-pass membrane protein
  Structures: 6S3Q
  OMIM: 133550, 222730
  PMIDs: 7859077, 7914198, 7521911, 11317217, 15164053, 15489334
  Pfam: PF00375

2.A.23.2.4  Aspartate/taurine (not glutamate):Na+ symporter, dEAAT2 (mediates both uptake and heteroexchange of its two substrates, both dependent on external Na+ (with taurine outside and Asp inside)); L-glutamate is transported with low affinity and efficiency (Besson et al., 2005).
  Example: dEAAT2 of Drosophila melanogaster (E1JHQ6) [Insects]
  Substrates: sodium(1+), aspartate(2-), L-glutamate(1-), taurine
  Protein: Q8T0S9 - dEaat2 aka CG3159-PB, isoform B - Drosophila melanogaster (Fruit fly) - 4 TMS - Cell membrane / Multi-pass membrane protein
  PMIDs: 10731132, 12537572
  Pfam: PF00375

2.A.23.2.5  solute carrier family 1 (glutamate transporter), member 7
  Example: SLC1A7 of Homo sapiens [Animals]
  Substrates: glutamate(2-)
  Protein: SLC1A7 (O00341) - Excitatory amino acid transporter 5 - Homo sapiens (Human) - 11 TMS - Membrane / Multi-pass membrane protein
  PMIDs: 9108121, 16710414, 15489334, 16959974
  Pfam: PF00375

2.A.23.2.6  Excitatory amino acid transporter 1 (EAAT1) (Sodium-dependent glutamate/aspartate transporter 1) (GLAST-1) (Solute carrier family 1 member 3). Mutations cause episodic ataxia type 6 (EA6) (Choi et al. 2016; Iwama et al. 2017). EAAT1 regulates the extent and duration of glutamate-mediated signals by the clearance of glutamate after synaptic release. It also has an anion channel activity that prevents additional glutamate release. This system may be important for the pathophysiology of schizophrenia (Parkin et al. 2018). Substrate-induced structural rearrangements occur between the TMS4b-4c loop and TMS7 during the transport cycle (Zhang et al. 2019). GLAST serves as a cell surface biomarker for astrocytes (Kumar et al. 2021). It interacts with NHERF1 and NHERF2 (see TC# 8.A.24.1.1) which modify its cell surface expression (Sato et al. 2013). The inhibitor, UCPH-101 slows substrate translocation rather than substrate or Na+ binding, confirming a non-competitive inhibitory mechanism. However, it only partially inhibits wild-type ASCT2 with relatively low affinity (Dong et al. 2023). Perivascular fibroblasts expressing SLC1A3 are essential for penile erection in mice because they reduce norepinephrine availability, thereby promoting dilation of the corpora cavernosa. The number of SLC1A3+ perivascular fibroblasts decreased in aged mice, which reduced penile blood flow (Guimaraes et al. 2024). Vitamin D3 supplementation promotes Slc1A3 activity, increasing amino acid digestion and absorption in fish, contributing to the overall productivity of aquaculture (Zhang et al. 2022).
  Example: SLC1A3 of Homo sapiens [Animals]
  Substrates: sodium(1+), anion, glutamate(2-), aspartate(2-)
  Protein: SLC1A3 (P43003) - Excitatory amino acid transporter 1 - Homo sapiens (Human) - 10 TMS - Membrane / Multi-pass membrane protein
  Structures: 5LLM, 5LLU, 5LM4, 5MJU
  PMIDs: 8218410, 7521911, 8123008, 8647279, 16042756, 14702039, 15372022, 18669648, 16116111
  Pfam: PF00375

2.A.23.2.7  Excitatory amino acid transporter 2, EAAT2 (Glutamate/aspartate transporter II) (Sodium-dependent glutamate/aspartate transporter 2) (Solute carrier family 1 member 2). This system may be important for the pathophysiology of schizophrenia (Parkin et al. 2018). Amino acids in the TMS2 of EAAT2 are essential for membrane-bound localization, substrate binding, transporter function and anion currents (Mai et al. 2021). The distance between the TMS3-TMS4 loop and TMS7 changes when substrates are transported (Qu et al. 2021). SLC1A2 and SLC1A3 encode the glial glutamate transporters EAAT2 and EAAT1, which are not only the predominant glutamate uptake carriers in the brain, but also function as anion channels. Two homologous mutations, which substitute prolines in the center of the fifth TMS by arginine (P289R EAAT2, P290R EAAT1) cause epileptic encephalopathy (SLC1A2) or with episodic ataxia type 6 (SLC1A3). Both mutations impair glutamate uptake and increase anion conduction (Suslova et al. 2023). Additionally, the P312R mutation generates an anion conducting state that is accessible in the outward facing apo state that is the main determinant of the increased anion conduction of EAAT transporters carrying this mutation. The kinase LRRK2 is required for the physiological function and expression of the glial glutamate transporter EAAT2 (SLC1A2) (Di Iacovo et al. 2025).
  Example: SLC1A2 (EAAT2) of Homo sapiens [Animals]
  Substrates: sodium(1+), glutamate(2-), aspartate(2-)
  Protein: SLC1A2 (P43004) - Excitatory amino acid transporter 2 - Homo sapiens (Human) - 9 TMS - Membrane / Multi-pass membrane protein
  PMIDs: 7521911, 8172925, 7522567, 9463476, 12950454, 16554811, 15489334, 15265858, 15822905
  Pfam: PF00375

2.A.23.2.8  Excitatory amino acid transporter 4, EAAT4 (Sodium-dependent glutamate/aspartate transporter) (Solute carrier family 1 member 6). Klotho, a 1012 aa protein with N- and C-terminal TMSs, is a regulator of the excitatory amino acid transporters EAAT3 and EAAT4 (Almilaji et al. 2013). Phorbol 12-myristate 13-acetate (PMA), a protein kinase C (PKC) activator, enhanced Cl- currents via EAAT4, but this increased Cl- current was not thermodynamically coupled to glutamate transport. These PMA-enhanced Cl- currents were partially blocked by staurosporine, chelerythrine, and calphostin C, the three PKC inhibitors, implying that PKC-mediated phsophorylation was responsible (Fang et al. 2006). Epispdic ataxia (EA6) is caused by mutations in SLC1A3 encoding this glutamate transporter that is also an anion channel (Graves et al. 2024).
  Example: SLC1A6 of Homo sapiens [Animals]
  Substrates: sodium(1+), glutamate(2-), aspartate(2-)
  Protein: SLC1A6 (P48664) - Excitatory amino acid transporter 4 - Homo sapiens (Human) - 10 TMS - Membrane / Multi-pass membrane protein
  PMIDs: 7791878, 15057824
  Pfam: PF00375

2.A.23.2.9  Putative sodium-dependent excitatory amino acid transporter Glt-3
  Example: Glt-3 of Caenorhabditis elegans [Worm]
  Substrates: sodium(1+), alpha-amino acid
  Protein: glt-3 (Q21353) - Putative sodium-dependent excitatory amino acid transporter glt-3 - Caenorhabditis elegans - 9 TMS - Membrane / Multi-pass membrane protein
  PMIDs: 9851916, 17761667
  Pfam: PF00375

2.A.23.2.10  Excitatory amino acid transporter (Sodium-dependent glutamate/aspartate transporter), Gkt-1 of 503 aas and 9 - 11 TMSs (Radice and Lustigman 1996).
  Example: Glt-1 of Caenorhabditis elegans [Worm]
  Substrates: sodium(1+), glutamate(2-), aspartate(2-)
  Protein: glt-1 (Q10901) - Excitatory amino acid transporter - Caenorhabditis elegans - 9 TMS - Membrane / Multi-pass membrane protein
  PMIDs: 8885221, 8920929, 9178573, 9851916, 15888633
  Pfam: PF00375

2.A.23.2.11  EAAT homologue, a glutamate/aspartate preferring transporter of 483 aas. TMS8 includes residues important for substrate and cation binding (Wang et al. 2013).
  Example: EAAT homoloue of Culex quinquefasciatus (Southern house mosquito) (Culex pungens) [Animals (Insects)]
  Substrates: glutamate(2-), aspartate(2-)
  Protein: B0W0K4 - Glutamate transporter - Culex quinquefasciatus (Southern house mosquito) - 10 TMS

2.A.23.2.12  Dicarboxylic acid over dicarboxylic amino acid preferring EAAT3 homologue of 483 aas (Wang et al. 2013).
  Example: EAAT3 homologue of Culex quinquefasciatus (Southern house mosquito) (Culex pungens) [Animals (Insects)]
  Substrates: dicarboxylic acid dianion
  Protein: B0W0K5 - Excitatory amino acid transporter 3 - Culex quinquefasciatus (Southern house mosquito) - 9 TMS

2.A.23.3.1  Neutral amino acid (alanine, serine, cysteine, threonine):Na+ symporter. Also transports homocysteine (Jiang et al., 2007). AscT1 is the Syncytin-1 (Q9UQF0) receptor. Syncytin-1, of 538 aas with 4-7 TMSs, is a viral fusion protein and is involved in the development of multiple sclerosis (Antony et al. 2007). Mutation causes nuerological problems including global developmental delay, severe progressive microcephaly, seizures, spasticity and thin corpus callosum (CC) (Heimer et al. 2015). Alkoxy hydroxy-pyrrolidine carboxylic acids (AHPCs) and hydroxy-l-proline act as selective high-affinity inhibitors of the SLC1 family neutral amino acid transporters, SLC1A4 and SLC1A5 (Lyda et al. 2024).
  Example: SLC1A4 of Homo sapiens [Animals]
  Substrates: sodium(1+), cysteine, L-threonine, alanine, serine
  Protein: SLC1A4 (P43007) - Neutral amino acid transporter A - Homo sapiens (Human) - 10 TMS - Membrane / Multi-pass membrane protein
  OMIM: 600229
  PMIDs: 8101838, 8340364, 7896285, 15815621, 15489334, 17081065, 18669648, 19349973, 14702039
  Pfam: PF00375

2.A.23.3.2  Insulin-activated, Na+-dependet amino acid (serine, alanine, glutamate, glutamine and other neutral amino acids):amino acid antiporter (Ndaru et al. 2019). Also transports homocysteine (Jiang et al., 2007). V-9302 is a selective and potent competitive small molecule antagonist of glutamine uptake via ASCT2. Blockage of ASCT2 activity with V-9302 resulted in attenuated cancer cell growth and proliferation, increased cell death, and increased oxidative stress, which collectively contributed to antitumor responses in vitro and in vivo (Schulte et al. 2018). The glutamine transporter ASCT2 plays a role in antineoplastic therapy (Teixeira et al. 2021).
  Example: Insulin-dependent amino acid transporter B of Mus musculus, AscT2 [Mammals]
  Substrates: sodium(1+), glutamate(2-), homocysteine, L-glutamine, alanine, serine
  Protein: Slc1a5 (P51912) - Neutral amino acid transporter B(0) - Mus musculus (Mouse) - 9 TMS - Membrane / Multi-pass membrane protein
  PMIDs: 7702599, 8662767
  Pfam: PF00375

2.A.23.3.3  Broad-specificity amino acid:Na+ symporter, LAT1, M7V1, RDR, RDRC, or SLC1A5 (transports most neutral, zwitterionic and dibasic amino acids either uptake or bidirectional transport) (Scalise et al. 2018). Required for intracellular multiplication of Legionella pneumophila (Wieland et al., 2005). SLC7A5 with accessory protein SLC3A2 (the heavy chain; TC# 8.A.9.2.2) mediates bidirectional transport of amino acids and regulates mTOR and autophagy (Nicklin et al., 2009; Estrach et al. 2014). LAT1 is the sole transport competent subunit of the heterodimer (Napolitano et al. 2015). l-Leucine inhibits uptake of LAT1 substrates as well as cell growth, and it potentiates the efficacy of bestatin and cisplatin, even at low concentrations (25 muM) (Huttunen et al. 2016). Transports certain thyroid hormones and their derivatives (Krause and Hinz 2017). It interacts with scaffold proteins and is glycosylated on two asn residues, N163 and N212. Also serves as the receptor by a group of retroviruses (Scalise et al. 2018). Syncytin-1 interacts with the ASCT2 receptor (Štafl et al. 2021). Discoidin domain receptor 1 promotes hepatocellular carcinoma progression through modulation of the SLC1A5 and the mTORC1 signaling pathway (Pan et al. 2022). LAT1 expression is alterred in patients with pediatric scoliosis (development of skeletal deformities) (Demura et al. 2022). The expression of SLC1A5 is upregulated in glioblastoma tissues compared with low-grade gliomas. SLC1A5 knockdown inhibits glioma cell proliferation and invasion, and reduces the sensitivity of ferroptosis via the GPX4-dependent pathway (Han et al. 2022). It acts as a cell surface receptor for Feline endogenous virus RD114, Baboon M7 endogenous virus, and type D simian retroviruses. LAT1 plays a role in the activation of pathogenic T cell subsets under inflammatory conditions (Ogbechi et al. 2023). SLC1A5 is a novel biomarker associated with ferroptosis (Chen et al. 2023). Vitamin D3 supplementation promotes Slc1A5 activity, increasing amino acid digestion and absorption in fish, contributing to the overall productivity of aquaculture (Zhang et al. 2022). Lat1 plays a role in human cancer progression, and other SLC transporters also play roles (Hushmandi et al. 2024). LAT1 is a target for breast cancer diagnosis and therapy (Zhou et al. 2025). JAM-A (junctional adhesion molecule-A) promotes breast cancer progression via regulation of amino acid transporter LAT1 (Magara et al. 2024). ASCT2 inhibits HIV-1 infectivity by promoting the incorporation of a gp160/ASCT2 complex into virions (Morellatto Ruggieri et al. 2025). gp160 is a G-protein coupled receptor (Q9UJ42; TC# 9.A.14.3.18).
  Example: SLC1A5 of Homo sapiens [Animals]
  Substrates: sodium(1+), amino acid
  Protein: SLC1A5 (Q15758) - Neutral amino acid transporter B(0) - Homo sapiens (Human) - 10 TMS - Membrane / Multi-pass membrane protein
  Structures: 5LLM, 5LLU, 5LM4, 5MJU, 6GCT, 6MP6, 6MPB, 6RVX, 6RVY
  OMIM: 109190
  PMIDs: 8702519, 10051606, 10196349, 14702039, 15489334, 11350958, 17081983, 17081065, 18669648, 19413330, 19349973, 19690332, 21269460
  Pfam: PF00375

2.A.23.3.4  Uncharaterized protein of 409 aas and 10 TMSs.
  Example: UP of Treponema denticola [Spirochaetes]
  Protein: TDE_RS05315 (Q73NP1) - Transporter, putative - Treponema denticola (strain ATCC 35405 / CIP 103919 / DSM 14222) - 10 TMS

2.A.23.4.1  Serine/threonine:Na+ symporter, SstT
  Example: SstT (YgjU) of E. coli (P0AGE4) [Bacteria, Proteobacteria]
  Substrates: sodium(1+), L-threonine, serine